ADRA1A (Homo sapiens): relations recorded in Comparative Toxicogenomics Database
Gene-to-gene relations here were derived automatically, often by joining two papers through a shared chemical. They need not mean that one gene acts on the other.

ADRA1A changes the state of ALG2 [PMID 18997320, 20030735]; ALOX5 [PMID 7577949, 20030735]; ALPP [PMID 16815919, 20030735]; ANXA5 [PMID 11578147, 16076491, 20030735]; AOC1 [PMID 12072962, 20030735]; BID [PMID 19284563, 20030735]; CALM1 [PMID 15381065, 15628869, 20030735]; CAPN1 [PMID 20030735, 31398423]; CASR [PMID 20030735]; CDK5R1 [PMID 18242949, 20030735]; COMMD1 [PMID 18940794, 19419905]; CP [PMID 17242517, 20030735]; F8 [PMID 11513607, 20030735]; GABBR1 [PMID 15627515, 20030735]; GABBR2 [PMID 15627515, 20030735]; GAST [PMID 9277405, 20030735]; GH1 [PMID 12471042, 19419905]; IL1B [PMID 20030735, 21320518]; IL2 [PMID 20030735, 21320518]; ITGB1BP2 [PMID 20030735, 23184943]; ITIH1 [PMID 16768462, 20030735]; ITIH2 [PMID 16768462, 20030735]; ITPR1 [PMID 9570190, 33408296]; MAPK1 [PMID 15306222]; MAPK3 [PMID 15306222].
ADRA1A changes the state of MARCO [PMID 18836211, 20030735]; MGP [PMID 18369157, 20030735]; MMP2 [PMID 20030735, 22314268]; MMP9 [PMID 20030735, 22314268]; OCLN [PMID 11054866, 20030735]; PCDH19 [PMID 18469813, 20030735]; PRL [PMID 6197504, 20030735]; PRLR [PMID 6197504, 20030735]; PTK2 [PMID 10640419, 11054866, 20030735, 29803841]; RYR1 [PMID 15381065, 15628869, 20030735]; S100A13 [PMID 16766622, 20030735]; S100A2 [PMID 17239974, 20030735]; S100A8 [PMID 17050004, 20030735]; S100A9 [PMID 17050004, 20030735]; SOD1 [PMID 20030735]; SUGT1 [PMID 20030735, 23184943]; TJP1 [PMID 11054866, 20030735]; TNFAIP6 [PMID 16768462, 20030735]; TNNC1 [PMID 18212018, 20030735]; UMOD [PMID 20030735, 35263610]; WNT5A [PMID 20030735, 24658506].
ADRA1A controls production of 1D-myo-inositol 1,4,5-trisphosphate [PMID 9570190]; Ca ++ [PMID 20030735].
ADRA1A has its state changed by CALY [PMID 8183249, 15672411, 20030735, 30753204]; CHRNA7 [PMID 8183249, 15672411, 17498763, 20030735]; NPPB [PMID 8183249, 16333235, 20030735, 20339970]; SLC22A3 [PMID 8183249, 15672411, 20030735, 20858707]; SLC29A4 [PMID 8183249, 15672411, 20030735, 20858707]; VDR [PMID 8183249, 20030735, 27450565].
ADRA1A is affected by (R)-adrenaline [PMID 15306222, 20030735]; (R)-noradrenaline [PMID 20030735]; 2,3,7,8-tetrachlorodibenzodioxine [PMID 20106945, 26159488, 32109520]; 2-phenylethylamine; 3-isobutyl-1-methyl-7H-xanthine [PMID 19419905]; N,N-diethyl-m-toluamide [PMID 27091632]; N-(2,3-dihydro-1,4-benzodioxin-2-ylmethyl)-2-(2,6-dimethoxyphenoxy)ethanamine; Niguldipine; O-methyleugenol [PMID 32234424]; Verapamil [PMID 9570190]; Xylometazoline [PMID 20030735]; Zinc deficiency [PMID 18356318]; aflatoxin B1 [PMID 30157460]; alfuzosin [PMID 8196478]; arsenite(3-) [PMID 23974009]; benzo[a]pyrene [PMID 27901495, 32234424]; benzo[e]pyrene [PMID 30157460]; butanal [PMID 26079696]; carvedilol [PMID 15306222]; colforsin daropate hydrochloride [PMID 19419905]; cyclosporin A [PMID 20106945]; doxazosin [PMID 1328250, 7746284, 8396931]; doxorubicin [PMID 29803840]; endosulfan [PMID 26615145]; fipronil [PMID 27091632].
ADRA1A is affected by indoramin; ketanserin [PMID 11937776]; methapyrilene [PMID 30157460]; naphthoquinone [PMID 23811387]; oxymetazoline [PMID 8196478, 20030735]; paracetamol [PMID 29067470]; perfluorooctane-1-sulfonic acid [PMID 27153767]; phentolamine [PMID 15306222]; phenylephrine [PMID 11709419, 12935885, 15306222, 15365637, 15603588, 16498073]; phenylpropanolamine; prazosin; quinidine [PMID 9570190]; sarpogrelate [PMID 11937776]; silodosin; sodium arsenite [PMID 29301061]; synephrine; tamsulosin; terazosin; troglitazone [PMID 28934090, 28973697].
ADRA1A is in a complex with ADRA1D.